FMO6P (Homo sapiens): relations recorded in HumanCyc
These relations were computed from reaction records, so a cited paper may support only one of the underlying steps.

FMO6P controls consumption of N,N-dimethylaniline.
FMO6P controls production of N,N-dimethylaniline N-oxide.